Possible Homo sapiens genes, matched automatically to the figure's text: TNF, KEAP1, PTEN, ATM, MDM2, MTOR, BAX

Caption: ROS functions in cancer cells: The production of ROS is elevated in tumor cells as a consequence of increased metabolic rate, gene mutation, extracellular growth factor signaling and relative hypoxia. This increase in the baseline ROS level plays a crucial role in determining cancer cells’ fate: (1) ROS can drive cancer cell proliferation by inactivating PTEN, a tumor suppressor that acts as a brake on the pro-growth PI3K/Akt pathway. (2) Inversely, increased ROS can have a nefarious effect on the cancer cell by activating apoptotic pathways. As such, oxidative stress may lead to the formation of disulfide bonds in the thioredoxin molecule, which results in the activation of the kinase Ask1 and subsequent activation of key apoptotic transcription factors like JNK and p38. (3) A similar process occurs in the case of p53 activation, where an ROS-triggered formation of disulfide bonds at the Cys 2999 residues of ATM homodimer results in activation and subsequent phosphorylation of p53 and its inhibitory molecule MDM2. P53 alongside JNK, p38, and other transcription factors will shift the balance towards apoptosis by expressing proteins, such as Bax homodimers, BAK and PUMA, to the detriment of antiapoptotic proteins such as Bcl-2, Bcl-XL or MCL. (4) ROS can prevent the proteasomal degradation of transcription factor Nrf2 by dissociating the KEAP1-Nrf2 complex and thus allowing Nrf2 to translocate to the nucleus and activate antioxidant pathways that can mitigate the proapoptotic effect of ROS. (5) By oxidizing iron from its ferrous (Fe2+) to its ferric (Fe3+) state, ROS dampens the enzymatic activity of PHDs which would normally hydroxylase the HIF-1α protein causing its proteasomal degradation. The non-hydroxylated form of HIF-1α has a major role in promoting cancer cell survival, angiogenesis and metabolic reprogramming under hypoxic conditions. PTEN, phosphatase and tensin homolog; Ask1, apoptosis signal-regulating kinase 1; ATM, ataxia-telangiectasia mutated; MDM2, mouse double minute 2 homolog; Bax, Bcl-2-associated protein X; Bcl-2, B-cell lymphoma 2; KEAP1, Kelch-like ECH-associated protein 1; PHDs, prolyl hydroxylase domain enzymes; HIF-1α, hypoxia-inducible factor α.
Paper: Reactive Oxygen Species and Long Non-Coding RNAs, an Unexpected Crossroad in Cancer Cells. Teodor Paul Kacso, et al. Int J Mol Sci. 2022 Sep;23(17):10133. PMC9456385, F1
Pathway figure: Reactive Oxygen Species and Long Non-Coding RNAs, an Unexpected Crossroad in Cancer Cells
